D-tyrosyl-tRNA-Tyr (cpd36699) in ModelSEED biochemistry

formula C37H44N12O23P3R, charge -2; SMILES *OP(=O)([O-])OC[C@H]1O[C@@H](n2ccc(N)nc2=O)[C@H](O)[C@@H]1OP(=O)([O-])OC[C@H]1O[C@@H](n2ccc(N)nc2=O)[C@H](O)[C@@H]1OP(=O)([O-])OC[C@H]1O[C@@H](n2cnc3c(N)ncnc32)[C@H](OC(=O)[C@H]([NH3+])Cc2ccc(O)cc2)[C@@H]1O

Synonyms: D-tyrosyl-tRNA(Tyr); a D-tyrosyl-[tRNATyr]

MetaCyc D-tyrosyl-tRNA-Tyr

Formed in:
- ATP + D-Tyrosine + tRNA(Tyr) <=> PPi + AMP + H+ + D-tyrosyl-tRNA-Tyr (rxn54292)
Consumed in:
- H2O + D-tyrosyl-tRNA-Tyr <=> D-Tyrosine + TYR-tRNAs (rxn45976)
- H2O + D-tyrosyl-tRNA-Tyr <=> D-Tyrosine + tRNA(Tyr) (rxn49677)